MNXR111568: (S)-2-hydroxymethylglutarate:NAD+ oxidoreductase

Reaction: NADH + (S)-2-formylglutarate + H(+) = (S)-2-hydroxymethylglutarate + NAD(+)
Mass and charge balanced.
Compounds:
- NADH (MNXM10; chebi:57945), C21H27N7O14P2, charge -2, SMILES NC(=O)C1=CN([C@@H]2O[C@H](COP(=O)([O-])OP(=O)([O-])OC[C@H]3O[C@@H](N4C=NC5=C4N=CN=C5N)[C@H](O)[C@@H]3O)[C@@H](O)[C@H]2O)C=CC1
- (S)-2-formylglutarate (MNXM1884; chebi:194245), C6H6O5, charge -2, SMILES O=C[C@H](CCC(=O)[O-])C(=O)[O-]
- H(+) (MNXM1; mnx:PROTON), H, charge 1, SMILES [H+]
- (S)-2-hydroxymethylglutarate (MNXM1368739; chebi:180543), C6H8O5, charge -2, SMILES O=C([O-])CC[C@@H](CO)C(=O)[O-]
- NAD(+) (MNXM8; chebi:57540), C21H26N7O14P2, charge -1, SMILES NC(=O)C1=CC=C[N+]([C@@H]2O[C@H](COP(=O)([O-])OP(=O)([O-])OC[C@H]3O[C@@H](N4C=NC5=C4N=CN=C5N)[C@H](O)[C@@H]3O)[C@@H](O)[C@H]2O)=C1
EC numbers: 1.1.1.291 (2-hydroxymethylglutarate dehydrogenase)

The same reaction in each source database:
- KEGG R07985 ((S)-2-hydroxymethylglutarate:NAD+ oxidoreductase): 2-Formylglutarate + NADH + H+ <=> (S)-2-(Hydroxymethyl)glutarate + NAD+
- MetaCyc 1.1.1.291-RXN: (S)-2-hydroxymethylglutarate + NAD+ <= (S)-2-formylglutarate + NADH + H+
- Rhea 15505: (S)-2-hydroxymethylglutarate + NAD(+) = 2-formylglutarate + NADH + H(+)
- ModelSEED rxn07775 ((S)-2-hydroxymethylglutarate:NAD+ oxidoreductase; 2-hydroxymethylglutarate dehydrogenase; HgD; R07985): NADH + H+ + 2-Formylglutarate = NAD + (S)-2-(Hydroxymethyl)glutarate
